Caption: Molecular mechanism of the PPO, R2R3-MYB, F3H genes and their role in oxidative stress and secondary metabolism: In wild-type potato tubers (left panel), PPO enzymes encoded by the StPPO gene are produced to catalyze the oxidation of chlorogenic acid to o-quinones upon tissue damage. These reactive intermediates polymerize into melanins, resulting in visible tissue browning and reduced tuber quality. Concurrently, two tandem R2R3-MYB transcription factors regulate the anthocyanin biosynthetic pathway by binding to the promoters of key structural genes (DFR, ANS, UFGT) and recruiting bHLH and WDR cofactors to form the MBW complex, promoting transcription and anthocyanin accumulation in the tuber flesh. F3H catalyzes an essential early step in this pathway by converting flavanones to dihydroflavonols, enabling flux toward anthocyanin biosynthesis and contributing to red and purple pigmentation. CRISPR/Cas9-mediated knockout of StPPO genes (right panel) disrupts PPO activity, preventing quinone formation and subsequent melanin production, thereby reducing tissue browning. Simultaneously, knockout of both tandem R2R3-MYB genes abolishes MBW complex assembly and downstream transcriptional activation of anthocyanin pathway genes. As a result, anthocyanin synthesis is silenced, leading to unpigmented tuber flesh. Complete CRISPR/Cas9 knockout of all F3H alleles likewise terminates anthocyanin biosynthesis by blocking dihydroflavonol production, leading to stable, multigenerational tubers with yellow, unpigmented flesh, while preserving yield and general performance
Paper: Molecular Mechanisms Underlying Defense Responses of Potato (Solanum tuberosum L.) to Environmental Stress and CRISPR/Cas-Mediated Engineering of Stress Tolerance. Maxim Sutula, et al. Plants (Basel). 2025 Jul;14(13). PMC12252150, F5
Pathway figure: Molecular Mechanisms Underlying Defense Responses of Potato (Solanum tuberosum L.) to Environmental Stress and CRISPR/Cas-Mediated Engineering of Stress Tolerance
